hsa-miR-3141
Homo sapiens, DIANA-TarBase

Experimentally supported targets (4):
SCN4A, SNRNP48, WDR5, WIPF2
